KRT38 (Homo sapiens): relations recorded in Comparative Toxicogenomics Database
Pathway Commons computed the links between genes from records about chemicals. Many just mean that two genes share a chemical or a treatment in the cited papers.

KRT38 has its state changed by CXCL8 [PMID 25435355, 28238931]; HSPA1A [PMID 25435355, 31730894].
KRT38 is affected by Arsenic [PMID 25304211]; CGP 52608 [PMID 28238834]; atrazine [PMID 22378314]; benzo[a]pyrene [PMID 25435355, 27901495]; disodium selenite [PMID 18175754]; folic acid [PMID 21867686]; valproic acid [PMID 29154799].
KRT38 is in a complex with RORA.